# UTRN
Organism: Homo sapiens

Complexes listed under this subunit:
UTRN x2 [PDB; PDB:1qag, PDB:1bhd]